Organism: Mus musculus

Receptors in cell-cell communication lists:
- Fpr-rs3 (Formyl peptide receptor-related sequence 3): listed by CellChatDB v2; LXA4 signalling; non-protein signaling; PMID 33082511
- Fpr-rs4 (Formyl peptide receptor-related sequence 4): listed by CellChatDB v2; LXA4 signalling; non-protein signaling; PMID 33082511
- Fpr-rs6 (Formyl peptide receptor-related sequence 6): listed by CellChatDB v2; LXA4 signalling; non-protein signaling; PMID 33082511
- Fpr-rs7 (Formyl peptide receptor-related sequence 7): listed by CellChatDB v2; LXA4 signalling; non-protein signaling; PMID 33082511
- Fpr2 (Formyl peptide receptor 2): listed by CellChatDB v2; LXA4 signalling; non-protein signaling; PMID 33082511
- Fpr3: listed by CellChatDB v2; LXA4 signalling; non-protein signaling; PMID 33082511

Ligand: LXA4 (made or released through Alox12)